Curated chemical-gene interactions, Comparative Toxicogenomics Database
Organism: Rattus norvegicus

Interactions in context:
- the compound inhibits the reaction [Asbestos, Crocidolite results in increased phosphorylation of AKT1 protein] (PMID 14627993)
- the compound inhibits the reaction [Asbestos, Crocidolite results in increased phosphorylation of MAPK1 protein] (PMID 14627993)
- the compound inhibits the reaction [Resveratrol results in increased phosphorylation of MAPK1 protein] (PMID 17984113)
- the compound inhibits the reaction [Asbestos, Crocidolite results in increased phosphorylation of MAPK3 protein] (PMID 14627993)
- the compound inhibits the reaction [Resveratrol results in increased phosphorylation of MAPK3 protein] (PMID 17984113)

Compound: arginyl-glycyl-aspartic acid (MeSH C047981)
